MNXR178402: RXN0-283.c

Reaction: Na(+) (MNXM27) + PD00474 (MNXM588835) = MONOMER0-46 (MNXM570891)
Not balanced or not checked.

The same reaction in each source database:
- ModelSEED rxn28629 (RXN0-283.c): Na+ + PD00474 = MONOMER0-46
